Organism: Acidithiobacillus ferrooxidans (strain ATCC 53993 / BNL-5-31) (Leptospirillum ferrooxidans (ATCC 53993))

Sub-pathway: deamido-NAD(+) from nicotinate D-ribonucleotide
Step 1 of 1: Probable nicotinate-nucleotide adenylyltransferase, gene nadD (Lferr_2561), UniProt B5EPW0, EC 2.7.7.18
  nicotinate beta-D-ribonucleotide + ATP + H(+) = deamido-NAD(+) + diphosphate [RHEA:22860]
  Evidence for the pathway: by sequence model

Pathway: NAD(+) biosynthesis (cofactor biosynthesis) in Acidithiobacillus ferrooxidans (strain ATCC 53993 / BNL-5-31) (Leptospirillum ferrooxidans (ATCC 53993)).
